Reaction: H2O + 3'-L-Phenylalanyl-gemcitabine <-> L-Phenylalanine + Gemcitabine (SABIO-RK)
MetaNetX Reaction: MNXR131314

Sus scrofa: carboxylesterase (EC 3.1.1.1), Q29550. Source: Nucleoside ester prodrug substrate specificity of liver carboxylesterase (PMID 16223870).
  - H2O + 3'-L-Phenylalanyl-gemcitabine => Gemcitabine + L-Phenylalanine; tissue liver; pH 7.4, 37 °C; Km(3'-L-Phenylalanyl-gemcitabine) 0.00051 ± 4e-05 M, kcat/Km(3'-L-Phenylalanyl-gemcitabine) 1.197e+04 M^-1 s^-1, kcat 6.083 ± 0.1367 s^-1, Vmax 0.004725 ± 6.833e-06 mol s^-1 g^-1, concentration(3'-L-Phenylalanyl-gemcitabine) 7.8e-05 to 0.005 M, concentration(unknown compound) 0.00275 mg/ml